Positive Regulation of Triglyceride Catabolic Process 2 (Mouse)
Organism: Mus musculus
Type: Gene Ontology causal activity model

Activities in causal order:
1. protein serine/threonine kinase activity, enabled by Prkaca [direct assay: PMID 10634941]
   ATP(4-) + Lipe => ADP(3-) + Lipe [PMID 10634941]
   occurs in: lipid droplet [PMID 16595669]
   part of: positive regulation of triglyceride catabolic process [PMID 10634941]
   directly positively regulates (+) step 4 (Plin1 protein-macromolecule adaptor activity) [genetic interaction: PMID 16595669]

2. protein serine/threonine kinase activity, enabled by Prkaca [genetic interaction: PMID 16595669]
   ATP(4-) + Plin1 => ADP(3-) + Plin1 [PMID 16595669]
   occurs in: lipid droplet [PMID 16595669]
   part of: positive regulation of triglyceride catabolic process [PMID 16595669]
   directly negatively regulates (-) step 3 (Plin1 protein sequestering activity) [genetic interaction: PMID 16595669]

3. protein sequestering activity, enabled by Plin1 [direct assay: PMID 16243839]
   input: Abhd5 [PMID 19850935]
   occurs in: lipid droplet [PMID 15292255]
   directly negatively regulates (-) step 4 (Plin1 protein-macromolecule adaptor activity) [direct assay: PMID 19850935]

4. protein-macromolecule adaptor activity, enabled by Plin1 [direct assay: PMID 16243839, PMID 17189257]
   occurs in: lipid droplet [PMID 17189257]
   directly positively regulates (+) step 5 (Lipe diacylglycerol lipase activity) [direct assay: PMID 16243839, PMID 17189257]

5. diacylglycerol lipase activity, enabled by Lipe [direct assay: PMID 23066022]
   1,2-diacyl-sn-glycerol => 2-monoglyceride
   occurs in: lipid droplet [PMID 16188906]
   part of: triglyceride catabolic process [PMID 23066022]

6. positive regulation of triglyceride catabolic process
   positively regulates (+) triglyceride catabolic process

Gene products: Abhd5, Lipe, Plin1, Prkaca